CASC16 (Homo sapiens): relations recorded in Comparative Toxicogenomics Database

CASC16 is affected by bisphenol A [PMID 31601247]; fulvestrant [PMID 31601247].